ATP-dependent RNA helicase DDX17
KEGG ortholog K13178
Symbol: DDX17
EC: 5.6.2.7

## Functional classification
  KEGG Orthology (KO) > Brite Hierarchies > Protein families: genetic information processing > Spliceosome
  Enzymes > 5. Isomerases > 5.6  Isomerases altering macromolecular conformation > 5.6.2  Enzymes altering nucleic acid conformation > 5.6.2.7  DEAD-box RNA helicase
  Spliceosome > Other splicing related proteins > Spliceosome associated proteins (SAPs) > RNA helicase-like proteins

## Genes in model organisms
  Homo sapiens (human): DDX17
  Mus musculus (house mouse): Ddx17
  Danio rerio (zebrafish): ddx17

## Cross-references
  GO: 0003724

## References
  Wong HY et al. DNA dependent recruitment of DDX17 and other interacting proteins by the human androgen receptor. Biochim Biophys Acta 1794:193-8 (2009) doi:10.1016/j.bbapap.2008.11.001
  Caretti G et al. The RNA helicases p68/p72 and the noncoding RNA SRA are coregulators of MyoD and skeletal muscle differentiation. Dev Cell 11:547-60 (2006) doi:10.1016/j.devcel.2006.08.003
